Three major signaling pathways that regulate cell size in normal cells.A
Cancer stem cells and cell size: A causal link?. Qiuhui Li, et al. Semin Cancer Biol. ;35:191-199. PMC4651715, F4

Three major signaling pathways that regulate cell size in normal cells.A. The PI3K/AKT/mTOR pathway. An increase in cell number and cell size both can lead to organ growth. Cell number is dependent on the intricate balance between cell proliferation, which is controlled by extracellular mitogens and inhibitory molecules, and cell death, which is initiated in response to developmental cues or lack of survival factors. Cell size is dependent on cell growth, which is controlled by a balance between protein synthesis and protein degradation based on extracellular growth factors and nutrient sufficiency. Central to the regulation of cell growth, is the mTOR pathway. The core components of the mTOR pathway are shown.B. The c-Myc pathway. The Ras/PI3K/ERK pathway induces c-Myc. Myc mainly functions as a transcription factor to regulate target genes including those involved in cell cycle, apoptosis, cell metabolism and protein and RNA biosynthesis. Myc is also frequently upregulated in cancer cells due to genomic amplification (not shown).C. The Hippo pathway. The pathway is thought to sense cell density and to regulate gene expression for control of organ size. The key downstream effector of the mammalian Hippo pathway is the Yes-associated protein (YAP), which function as a transcription co-activator. Mst is a mammalian homolog of Drosophila Hippo and encodes a kinase that phosphorylates Lats with cooperation from Sav. Phosphorylated Lats then exerts kinase activity on YAP. Phosphorylated YAP is then trapped in the cytoplasm by a 14-3-3 protein, until de-phosphorylation by a phosphatase such as PP1A allows translocation to the nucleus, thereby facilitating transcriptional regulation.

Text mining of the figure suggests these Drosophila melanogaster genes: Mgtor, Pten, Pdk1, rictor, Sin1, Akt, raptor, Rheb, ras, sav, mst
Text mining of the figure suggests these Homo sapiens genes: MTOR, PTEN, PDK1, PRR5, DEPTOR, TSC2, RHEB, BRAF, GSK3B
Text mining of the figure suggests these Mus musculus genes: Mtor, Pten, Pdk1, Rictor, Prr5, Deptor, Tsc2, Rheb, Myc, Braf, ras, Areg
